Organism: Homo sapiens
Source: UniProt location, location

Members (931):
1. AADAC, ABCB6, ABCC12, ABCD1, ABCD4, ABCG1, ABHD12, ACER1, ACER3, ACSL1, ACSL3, ACSL4, ACSL5, ACSL6, AGMO, AGPAT1, AGPAT2, AGPAT3, AGPAT4, AGPAT5, AGTRAP, ALDH3A2, ALG1, ALG10, ALG10B, ALG11, ALG12, ALG13, ALG14, ALG2, ALG3, ALG5, ALG6, ALG8, ALG9, ALOX5AP, AMFR, ANKLE2, ANKRD13C, ANO5, APH1A, APOO, AQP11, ARHGAP32, ARL6IP1, ARL6IP5, ARLN, ARMC10, ARV1, ASPH
2. ATF6, ATF6B, ATG14, ATG2A, ATG2B, ATG9A, ATL1, ATL2, ATL3, ATP10A, ATP10B, ATP10D, ATP11A, ATP11C, ATP13A1, ATP2A1, ATP2A2, ATP2A3, ATP6AP1, ATP6AP2, ATP8B2, ATP8B3, AUP1, AWAT1, AWAT2, B3GAT1, B3GLCT, BCAP29, BCAP31, BCL2, BECN1, BET1, BFAR, BLTP1, BLTP2, BNIP1, BOK, BSCL2, C2CD2L, C8orf17, CALHM1, CALU, CAMLG, CANT1, CANX, CASP4, CCDC47, CD1D, CD74, CDC14C
3. CDIPT, CDK5RAP3, CDKAL1, CDS1, CDS2, CEPT1, CERS1, CERS2, CERS3, CERS4, CERS5, CERS6, CFTR, CH25H, CHODL, CHRM3, CIDEB, CISD2, CKAP4, CLCC1, CLCN4, CLGN, CLIC4, CLN6, CLN8, CLPTM1L, CLSTN1, CLSTN2, CLSTN3, CNIH1, CNIH2, CPT1C, CREB3, CREB3L1, CREB3L2, CREB3L3, CREB3L4, CSPG5, CTDNEP1, CYB561D2, CYB5A, CYB5R3, CYBC1, CYP17A1, CYP19A1, CYP1A1, CYP1A2, CYP1B1, CYP21A2, CYP26A1
4. CYP26B1, CYP2A13, CYP2A6, CYP2A7, CYP2B6, CYP2C18, CYP2C19, CYP2C8, CYP2C9, CYP2D6, CYP2E1, CYP2F1, CYP2J2, CYP2R1, CYP2S1, CYP2U1, CYP39A1, CYP3A4, CYP3A43, CYP3A5, CYP3A7, CYP46A1, CYP4A11, CYP4A22, CYP4B1, CYP4F11, CYP4F12, CYP4F2, CYP4F22, CYP4F3, CYP4F8, CYP4V2, CYP4X1, CYP4Z1, CYP51A1, CYP7A1, CYP7B1, CYP8B1, DAD1, DCSTAMP, DDN, DDOST, DDRGK1, DEGS1, DEGS2, DERL1, DERL2, DERL3, DGAT1, DGAT2
5. DGAT2L6, DHCR24, DHCR7, DHDDS, DHH, DHRS7, DHRS7B, DHRS9, DIO1, DIO2, DIPK1A, DIPK1B, DIPK1C, DISP3, DLG1, DMPK, DNAJB12, DNAJB14, DNAJB2, DNAJC1, DNAJC14, DNAJC16, DNAJC18, DOLK, DOLPP1, DPAGT1, DPM2, DPM3, DPY19L1, DPY19L3, DRD1, DSE, DUOXA2, EBP, EBPL, EDEM1, EEF1A2, EGFR, EI24, EIF2AK3, EIF5A, EIF5A2, EIF5AL1, ELAPOR1, ELOVL1, ELOVL2, ELOVL3, ELOVL4, ELOVL5, ELOVL6
6. ELOVL7, EMC1, EMC10, EMC2, EMC3, EMC4, EMC6, EMC7, EMC8, EMC9, ENTPD2, EPHX1, ERAP1, ERAP2, ERG28, ERGIC1, ERGIC2, ERGIC3, ERLIN1, ERLIN2, ERLN, ERMARD, ERMP1, ERN1, ERN2, ERO1A, ERO1B, ESYT1, ESYT2, ESYT3, EVA1A, EXT1, EXT2, EXTL1, EXTL2, EXTL3, FA2H, FADS1, FADS2, FADS2B, FADS3, FATE1, FDFT1, FICD, FITM1, FITM2, FKBP2, FLRT1, FLRT2, FLRT3
7. FLVCR2, FMO1, FMO2, FMO3, FMO4, FMO5, FMO6P, FREY1, FUT10, FUT11, FZD6, G6PC1, G6PC2, G6PC3, GABARAPL2, GBA2, GET1, GGCX, GIMAP1, GORASP2, GOSR2, GPAA1, GPAT3, GPAT4, GPER1, GPR37, GPSM1, GRAMD1A, GRAMD1B, GRAMD1C, GRAMD2A, GRAMD4, GRIA1, GRIP1, GRM6, GSG1, GUCY2C, GUCY2D, HACD1, HACD2, HACD3, HACD4, HAS2, HERPUD1, HHAT, HHATL, HLA-A, HLA-B, HLA-C, HLA-DPA1
8. HLA-DPB1, HLA-DQA1, HLA-DQA2, HLA-DQB1, HLA-DQB2, HLA-DRA, HLA-DRB1, HLA-DRB3, HLA-DRB4, HLA-DRB5, HLA-G, HM13, HMGCLL1, HMGCR, HMOX1, HMOX2, HPD, HSD11B1, HSD17B12, HSD17B2, HSD17B7, HSD3B1, HSD3B2, HSD3B7, HTN1, ICMT, IER3IP1, IFI27, IFI6, IFNGR2, IKBIP, ILDR2, ILVBL, INSIG1, INSIG2, IRAG2, ITPR1, ITPR2, ITPR3, JAGN1, JKAMP, JPH1, JPH2, JPH3, JPH4, JSRP1, KCNA2, KCNK12, KCNK16, KCNK2
9. KDELR1, KDELR2, KDELR3, KDSR, KLHL14, KLHL41, KPNA2, KRTCAP2, KSR1, KTN1, LBR, LCLAT1, LCTL, LDAF1, LMAN1, LMAN2, LMAN2L, LMBR1L, LMBRD1, LMF1, LMF2, LNPK, LPCAT1, LPCAT2, LPCAT3, LPCAT4, LPGAT1, LPIN1, LPIN2, LRAT, LRBA, LRIT1, LRIT3, LRRC59, LRRC8B, LRRC8C, LRRC8D, LRRC8E, LRRK2, LSS, LTC4S, MAGT1, MAN1B1, MAPK8IP1, MAPKAP1, MARCHF2, MARCHF5, MARCHF6, MARCHF8, MBLAC2
10. MBOAT1, MBOAT2, MBOAT4, MBOAT7, MBTPS1, MCTP1, MEST, MFSD2A, MGAT4D, MGST1, MGST2, MIA2, MIA3, MINAR2, MLANA, MLEC, MMGT1, MMP23B, MOGAT1, MOGAT2, MOGAT3, MOGS, MOSPD1, MOSPD2, MOXD1, MR1, MRAP, MRAP2, MSMO1, MTDH, MTOR, MX1, MYORG, MYRF, NAT8, NAT8B, NAT8L, NBAS, NCLN, NEU4, NFE2L1, NOMO1, NOMO2, NOMO3, NOX4, NR3C2, NRROS, NSDHL, NSG1, NUP210
11. NUS1, ORMDL1, ORMDL2, ORMDL3, OSBP, OSBPL3, OSBPL5, OSBPL6, OSBPL7, OSBPL8, OST4, OTOF, OTULINL, P4HTM, PAFAH2, PANX1, PANX2, PANX3, PAPPA-AS1, PARP16, PCYT1A, PDCD6, PDZD8, PEDS1, PGAP1, PHTF1, PI4K2B, PIEZO1, PIGA, PIGB, PIGC, PIGF, PIGG, PIGK, PIGL, PIGM, PIGN, PIGO, PIGS, PIGT, PIGU, PIGV, PIGW, PIGX, PIGY, PIGZ, PIP4K2B, PITPNB, PITPNM1, PJA2
12. PKD2, PKMYT1, PLA2G4C, PLAAT3, PLD1, PLD3, PLD4, PLN, PLOD3, PLPP2, PLPP3, PLPP6, PLPP7, PMEL, PML, PNLDC1, PNPLA6, PNPLA7, PNPLA8, POM121, POM121C, POMGNT2, POMK, POMT1, POMT2, POR, PORCN, PPP1R15A, PREB, PSEN1, PSEN2, PSENEN, PSKH1, PTCHD3, PTDSS1, PTDSS2, PTGFRN, PTGIS, PTGS1, PTGS2, PTPN1, PTPN5, RAB10, RAB18, RAB21, RAB2A, RAB2B, RAB5IF, RAB9A, RASGRF2
13. RASGRP1, RCE1, RDH10, RDH11, RDH12, RDH16, RDH5, REEP3, REEP4, REEP5, REEP6, RETREG1, RETREG2, RETREG3, RETSAT, RFT1, RHBDD1, RHBDF1, RHBDF2, RHEB, RIC3, RICTOR, RINT1, RNF103, RNF121, RNF13, RNF133, RNF139, RNF144A, RNF145, RNF170, RNF180, RNF183, RNF185, RNF186, RNF19B, RNF26, RNF43, RNF5, RNFT1, RPN1, RPN2, RRBP1, RSAD2, RTN1, RTN2, RTN3, RTN4, SACM1L, SAMD8
14. SAR1A, SAR1B, SARAF, SAYSD1, SC5D, SCAP, SCARA3, SCD, SCD5, SCFD1, SDCBP, SDR16C5, SEC11A, SEC11C, SEC13, SEC16A, SEC16B, SEC22A, SEC22B, SEC22C, SEC23A, SEC23B, SEC24A, SEC24B, SEC24C, SEC24D, SEC31A, SEC31B, SEC61A1, SEC61A2, SEC61B, SEC61G, SEC62, SEC63, SEL1L, SELENOI, SELENOK, SELENON, SELENOS, SELENOT, SERINC1, SERP1, SERP2, SEZ6L, SEZ6L2, SGK1, SGPL1, SGPP1, SGPP2, SHH
15. SHISA2, SHISA3, SHISA5, SIGMAR1, SIK2, SLC10A7, SLC16A11, SLC17A3, SLC18A1, SLC27A2, SLC27A4, SLC27A5, SLC28A3, SLC30A1, SLC33A1, SLC35A2, SLC35B1, SLC35B4, SLC35D1, SLC35D3, SLC35G1, SLC36A2, SLC37A1, SLC37A2, SLC37A3, SLC37A4, SLC39A1, SLC39A13, SLC39A7, SLC43A1, SLC51A, SLC8A3, SLCO1B3-SLCO1B7, SLN, SMIM14, SMIM30, SMPD4, SOAT1, SOAT2, SORL1, SORT1, SPCS1, SPCS2, SPCS3, SPPL2C, SPPL3, SPTLC1, SPTLC2, SPTLC3, SPTSSA
16. SPTSSB, SQLE, SRD5A1, SRD5A2, SRD5A3, SREBF1, SREBF2, SRPRA, SRPRB, SSR1, SSR2, SSR3, SSR4, STBD1, STEEP1, STIM1, STIM2, STIMATE, STING1, STS, STT3A, STT3B, STX17, STX18, SURF4, SYVN1, TAAR1, TAB1, TAP1, TAP2, TAPBP, TAPBPL, TBXAS1, TECR, TESPA1, TEX2, TEX264, TLCD3B, TLR3, TLR7, TLR9, TM4SF20, TM6SF2, TM7SF2, TMBIM6, TMC6, TMC8, TMCC1, TMCC2, TMCC3
17. TMCO1, TMCO5A, TMED1, TMED10, TMED2, TMED3, TMED4, TMED5, TMED6, TMED7, TMED9, TMEM106C, TMEM109, TMEM119, TMEM129, TMEM132A, TMEM147, TMEM14A, TMEM151A, TMEM170A, TMEM174, TMEM178A, TMEM203, TMEM208, TMEM214, TMEM238L, TMEM259, TMEM260, TMEM33, TMEM35A, TMEM38B, TMEM39A, TMEM39B, TMEM41B, TMEM43, TMEM50B, TMEM63B, TMEM63C, TMEM67, TMEM68, TMEM86A, TMEM86B, TMEM94, TMEM98, TMPRSS3, TMT1B, TMX1, TMX2, TMX3, TMX4
18. TOR1AIP2, TPTE2, TRAM1, TRAM1L1, TREX1, TRIM13, TRIM59, TRIQK, TRPM1, TRPM8, TSPO2, TUNAR, TUSC3, TXNDC11, UBA5, UBAC2, UBE2J1, UBE2J2, UBIAD1, UBXN4, UBXN8, UCHL1, UFL1, UGT1A1, UGT1A10, UGT1A3, UGT1A4, UGT1A5, UGT1A6, UGT1A7, UGT1A8, UGT1A9, UGT2A1, UGT2A2, UGT2B10, UGT2B11, UGT2B15, UGT2B17, UGT2B28, UGT2B4, UGT2B7, UNC93B1, UPK3A, USE1, USP19, VAMP7, VAPA, VAPB, VKORC1, VKORC1L1
19. VMA12, VMA21, VMP1, VPS13A, VPS13C, VRK2, WDR83OS, WFS1, WLS, XK, XXYLT1, YIF1A, YIF1B, YIPF5, YIPF7, ZDHHC1, ZDHHC11, ZDHHC12, ZDHHC14, ZDHHC16, ZDHHC2, ZDHHC20, ZDHHC22, ZDHHC4, ZDHHC6, ZDHHC9, ZFAND2B, ZFYVE27, ZMPSTE24, ZNRF4, ZW10

Category: Endoplasmic reticulum membrane